Sphingolipid metabolism in Homo sapiens
Subsystem of Recon3D, a genome-scale metabolic model of Homo sapiens, version 3.01. It holds 141 reactions and 127 genes.

1. Lactosylceramide 4-Alpha-Galactosyltransferase (A4GALTc), EC 2.4.1.228
   Galactosyl Glucosyl Ceramide + Uridine-5'-Diphosphate-D-Galactose => Proton + Trihexosyl Ceramide + Uridine Diphosphate  (cytosol)
   Genes: A4GALT
   Evidence: PMID 10748143
   Note: EC: 2.4.1.228 NJ

2. Arylsulfatase A (ARSA), EC 3.1.6.8
   Water + Sulfatide Galactocerebroside => Proton + D-Galactosyl-N-Acylsphingosine + Sulfate  (lysosome)
   Genes: ARSA
   Evidence: PMID 2562955

3. Galactocerebrosidase (GALC), EC 3.2.1.46
   Water + D-Galactosyl-N-Acylsphingosine => N-Acylsphingosine + D-Galactose  (lysosome)
   Genes: GALC
   Evidence: PMID 7601472

4. N-Acylsphingosine Amidohydrolase (ASAH1), EC 3.5.1.23
   Water + N-Acylsphingosine => R Total + Sphingosine  (lysosome)
   Genes: ASAH1 or ASAH1
   Evidence: PMID 8955159

5. HMR_8211
   Water + Proton + N-Acylsphingosine => Sphingosine + Fatty-Acid-Ld-Tg1-Pool  (lysosome)
   Genes: ASAH1

6. UDP-GlcNac:Betagal Beta-1, 3-N-Acetylglucosaminyltransferase 3, Golgi Apparatus (B3GNT39g)
   Uridine-5'-Diphosphate-D-Galactose + D-Glucosyl-N-Acylsphingosine => Proton + Galactosyl Glucosyl Ceramide + Uridine Diphosphate  (Golgi apparatus)
   Genes: B3GNT3

7. Lactosylceramide 4-Alpha-Galactosyltransferase (A4GALTg), EC 2.4.1.228
   Galactosyl Glucosyl Ceramide + Uridine-5'-Diphosphate-D-Galactose => Proton + Trihexosyl Ceramide + Uridine Diphosphate  (Golgi apparatus)
   Genes: A4GALT
   Evidence: PMID 10747952, 10748143
   Note: EC: 2.4.1.228 NJ

8. Beta-1, 3-Galactosyltransferase 3 (B3GALT3g), EC 2.4.1.79
   Trihexosyl Ceramide + Uridine-5'-Diphosphate-N-Acetyl-D-Galactosamine => Proton + Uridine Diphosphate + Globoside  (Golgi apparatus)
   Genes: B3GALNT1 or B3GALNT1 or B3GALNT1 or B3GALNT1

9. Beta-1, 3-Galactosyltransferase 5 (B3GALT5g), EC 2.4.1.62
   Uridine-5'-Diphosphate-D-Galactose + Globoside => Proton + Uridine Diphosphate + Galactosylgloboside  (Golgi apparatus)
   Genes: B3GALT5 or B3GALT5 or B3GALT5 or B3GALT5 or B3GALT5

10. UDP-GlcNac:Betagal Beta-1, 3-N-Acetylglucosaminyltransferase 3, Golgi Apparatus (B3GNT34g)
   Uridine-5'-Diphosphate-N-Acetyl-Alpha-D-Glucosamine + Galactosylgloboside => Proton + Uridine Diphosphate + GlcNac-Gal Globoside  (Golgi apparatus)
   Genes: B3GNT3

11. UDP-GlcNac:Betagal Beta-1, 3-N-Acetylglucosaminyltransferase 3, Golgi Apparatus (B3GNT35g)
   Uridine-5'-Diphosphate-D-Galactose + GlcNac-Gal Globoside => Proton + Uridine Diphosphate + Gal-GlcNac-Gal Globoside  (Golgi apparatus)
   Genes: B3GNT3

12. Galactoside 2-Alpha-L-Fucosyltransferase 1 (FUT11g), EC 2.4.1.69
   Galactosylgloboside + Guanosine-5'-Diphosphate-L-Fucose => Proton + Guanosine-5'-Diphosphate + Fucosyl Galactosylgloboside  (Golgi apparatus)
   Genes: FUT1

13. Beta-Galactoside Alpha-2, 3-Sialyltransferase, Golgi Apparatus (SIAT4Bg), EC 2.4.99.4
   Galactosylgloboside + Cytidine-5'-Monophosphate-N-Acetyl-Beta-Neuraminate => Proton + Cytidine 5'-Monophosphate + Sialyl Galactosylgloboside  (Golgi apparatus)
   Genes: ST3GAL2
   Evidence: PMID 9266697

14. Alpha-N-Acetylgalactosaminide Alpha-2, 6-Sialyltransferase 2 (ST6GALNAC21), EC 2.4.99.7
   Cytidine-5'-Monophosphate-N-Acetyl-Beta-Neuraminate + Sialyl Galactosylgloboside => Proton + Sialyl-(1,3)-Sialyl-(2,6)-Galactosylgloboside + Cytidine 5'-Monophosphate  (Golgi apparatus)
   Genes: ST6GALNAC2

15. Alpha-N-Acetylgalactosaminide Alpha-2, 6-Sialyltransferase 2 (ST6GALNAC22), EC 2.4.99.7
   Cytidine-5'-Monophosphate-N-Acetyl-Beta-Neuraminate + Sialyl Galactosylgloboside => Proton + Salyl-(2,3)-Sialyl-(2,6)-Galactosylgloboside + Cytidine 5'-Monophosphate  (Golgi apparatus)
   Genes: ST6GALNAC2

16. Beta-Galactoside Alpha-2, 3-Sialyltransferase (ST8SIA11), EC 2.4.99.8
   Cytidine-5'-Monophosphate-N-Acetyl-Beta-Neuraminate + Sialyl Galactosylgloboside => Proton + Disialyl-Galactosylgloboside + Cytidine 5'-Monophosphate  (Golgi apparatus)
   Genes: ST8SIA1
   Evidence: PMID 9199191

17. UDP-GlcNac:Betagal Beta-1, 3-N-Acetylglucosaminyltransferase 3, Golgi Apparatus (B3GNT36g)
   N-Acetyl-D-Galactosamine + Globoside => Beta-GalNac-Globoside + Water  (Golgi apparatus)
   Genes: B3GNT3

18. Globoside Alpha-1, 3-N-Acetylgalactosaminyltransferase 1 (GBGT1), EC 2.4.1.88
   Uridine-5'-Diphosphate-N-Acetyl-D-Galactosamine + Globoside => Proton + Uridine Diphosphate + Alpha-GalNac-Globoside  (Golgi apparatus)
   Genes: GBGT1
   Evidence: PMID 10506200

19. UDP-GlcNac:Betagal Beta-1, 3-N-Acetylglucosaminyltransferase 3, Golgi Apparatus (B3GNT31g)
   Uridine-5'-Diphosphate-D-Galactose + Trihexosyl Ceramide => Proton + Uridine Diphosphate + Gal-Gal-Gal-Glc-Cer  (Golgi apparatus)
   Genes: B3GNT3

20. UDP-GlcNac:Betagal Beta-1, 3-N-Acetylglucosaminyltransferase 3, Golgi Apparatus (B3GNT32g)
   Uridine-5'-Diphosphate-D-Galactose + Gal-Gal-Gal-Glc-Cer => Proton + Uridine Diphosphate + Gal-Gal-Gal-Gal-Glc-Cer  (Golgi apparatus)
   Genes: B3GNT3

21. UDP-GlcNac:Betagal Beta-1, 3-N-Acetylglucosaminyltransferase 3, Golgi Apparatus (B3GNT33g)
   Uridine-5'-Diphosphate-D-Galactose + Gal-Gal-Gal-Gal-Glc-Cer => Proton + Uridine Diphosphate + Gal-Gal-Gal-Gal-Gal-Glc-Cer  (Golgi apparatus)
   Genes: B3GNT3

22. Beta-1, 4 N-Acetylgalactosaminyltransferase (GALGT1), EC 2.4.1.92
   Galactosyl Glucosyl Ceramide + Uridine-5'-Diphosphate-N-Acetyl-D-Galactosamine => Proton + Uridine Diphosphate + Gibberellin A2  (Golgi apparatus)
   Genes: B4GALNT1
   Evidence: PMID 1601877, 8702839

23. Beta-1, 3-Galactosyltransferase 4 (B3GALT41g), EC 2.4.1.62
   Uridine-5'-Diphosphate-D-Galactose + Gibberellin A2 => Proton + Uridine Diphosphate + Gibberellin A1  (Golgi apparatus)
   Genes: B3GALT4

24. CMP-N-Acetylneuraminate-Beta-Galactosamide-Alpha-2, 3-Sialyltransferase, Golgi Apparatus (ST3GAL21g), EC 1.15.1.1
   Gibberellin A1 + Cytidine-5'-Monophosphate-N-Acetyl-Beta-Neuraminate => Proton + Cytidine 5'-Monophosphate + Gm1B  (Golgi apparatus)
   Genes: ST3GAL2
   Evidence: PMID 9266697

25. Alpha-N-Acetylgalactosaminide Alpha-2, 6-Sialyltransferase 3 (ST6GALNAC31)
   Cytidine-5'-Monophosphate-N-Acetyl-Beta-Neuraminate + Gm1B => Proton + Cytidine 5'-Monophosphate + N-Acetylneuraminosyl-D-Galactosyl-N-Acetyl-D-Galactosaminyl-(N-Acetylneuraminosyl)-D-Galactosyl-D-Glucosylceramide Dianion  (Golgi apparatus)
   Genes: ST6GALNAC3 or ST6GALNAC6 or ST6GALNAC5

26. Alpha-N-Acetylgalactosaminide Alpha-2, 6-Sialyltransferase 2 (ST6GALNAC25), EC 2.4.99.7
   Cytidine-5'-Monophosphate-N-Acetyl-Beta-Neuraminate + N-Acetylneuraminosyl-D-Galactosyl-N-Acetyl-D-Galactosaminyl-(N-Acetylneuraminosyl)-D-Galactosyl-D-Glucosylceramide Dianion => Proton + Cytidine 5'-Monophosphate + Gt1Aalpha  (Golgi apparatus)
   Genes: ST6GALNAC2

27. Alpha-N-Acetylgalactosaminide Alpha-2, 6-Sialyltransferase 2 (ST6GALNAC26), EC 2.4.99.7
   Cytidine-5'-Monophosphate-N-Acetyl-Beta-Neuraminate + Gt1Aalpha => Proton + Cytidine 5'-Monophosphate + Gq1Balpha  (Golgi apparatus)
   Genes: ST6GALNAC2

28. Beta-Galactoside Alpha-2, 3-Sialyltransferase (ST8SIA53g), EC 2.4.99.8
   Cytidine-5'-Monophosphate-N-Acetyl-Beta-Neuraminate + N-Acetylneuraminosyl-D-Galactosyl-N-Acetyl-D-Galactosaminyl-(N-Acetylneuraminosyl)-D-Galactosyl-D-Glucosylceramide Dianion => Proton + Cytidine 5'-Monophosphate + Gt1A  (Golgi apparatus)
   Genes: ST8SIA5
   Evidence: PMID 9199191

29. Beta-Galactoside Alpha-2, 3-Sialyltransferase (ST8SIA54g), EC 2.4.99.8
   Cytidine-5'-Monophosphate-N-Acetyl-Beta-Neuraminate + Gm1B => Proton + Cytidine 5'-Monophosphate + Gd1C  (Golgi apparatus)
   Genes: ST8SIA5
   Evidence: PMID 9199191

30. Alpha-N-Acetylgalactosaminide Alpha-2, 6-Sialyltransferase 2 (ST6GALNAC23), EC 2.4.99.7
   Gibberellin A2 + Cytidine-5'-Monophosphate-N-Acetyl-Beta-Neuraminate => Proton + Gm2Alpha + Cytidine 5'-Monophosphate  (Golgi apparatus)
   Genes: ST6GALNAC2

31. UDP-GlcNac:Betagal Beta-1, 3-N-Acetylglucosaminyltransferase 3, Golgi Apparatus (B3GNT37g)
   Uridine-5'-Diphosphate-D-Galactose + Gm2Alpha => Proton + Uridine Diphosphate + Gm1Alpha  (Golgi apparatus)
   Genes: B3GNT3

32. Alpha-N-Acetylgalactosaminide Alpha-2, 6-Sialyltransferase 2 (ST6GALNAC24), EC 2.4.99.7
   Gm1Alpha + Cytidine-5'-Monophosphate-N-Acetyl-Beta-Neuraminate => Proton + Cytidine 5'-Monophosphate + Gd1Beta  (Golgi apparatus)
   Genes: ST6GALNAC2

33. Lactosylceramide Alpha-2, 3-Sialyltransferase, Golgi Apparatus (SIAT9g), EC 2.4.99.9
   Galactosyl Glucosyl Ceramide + Cytidine-5'-Monophosphate-N-Acetyl-Beta-Neuraminate => Proton + Cytidine 5'-Monophosphate + Alpha-N-Acetylneuraminosyl-(2->3)-Beta-D-Galactosyl-(1->4)-Beta-D-Glucosylceramide  (Golgi apparatus)
   Genes: ST3GAL5
   Evidence: PMID 9822625

34. Beta-1, 4 N-Acetylgalactosaminyltransferase (GALGT2), EC 2.4.1.92
   Uridine-5'-Diphosphate-N-Acetyl-D-Galactosamine + Alpha-N-Acetylneuraminosyl-(2->3)-Beta-D-Galactosyl-(1->4)-Beta-D-Glucosylceramide => Proton + Uridine Diphosphate + N-Acetyl-Beta-D-Galactosaminyl-(1->4)-[Alpha-N-Acetylneuraminosyl-(2->3)]-Beta-D-Galactosyl-Beta-D-Glucosyl-(1<->1)-Ceramide Anion  (Golgi apparatus)
   Genes: B4GALNT1
   Evidence: PMID 1601877

35. Beta-1, 3-Galactosyltransferase 4 (B3GALT42g), EC 2.4.1.62
   Uridine-5'-Diphosphate-D-Galactose + N-Acetyl-Beta-D-Galactosaminyl-(1->4)-[Alpha-N-Acetylneuraminosyl-(2->3)]-Beta-D-Galactosyl-Beta-D-Glucosyl-(1<->1)-Ceramide Anion => Proton + Uridine Diphosphate + Ganglioside Gm1  (Golgi apparatus)
   Genes: B3GALT4

36. CMP-N-Acetylneuraminate-Beta-Galactosamide-Alpha-2, 3-Sialyltransferase, Golgi Apparatus (ST3GAL22g), EC 1.15.1.1
   Ganglioside Gm1 + Cytidine-5'-Monophosphate-N-Acetyl-Beta-Neuraminate => Proton + Cytidine 5'-Monophosphate + N-Acetylneuraminosyl-D-Galactosyl-N-Acetyl-D-Galactosaminyl-(N-Acetylneuraminosyl)-D-Galactosyl-D-Glucosylceramide Dianion  (Golgi apparatus)
   Genes: ST3GAL2
   Evidence: PMID 9266697

37. Beta-Galactoside Alpha-2, 3-Sialyltransferase (ST8SIA12), EC 2.4.99.8
   Cytidine-5'-Monophosphate-N-Acetyl-Beta-Neuraminate + Alpha-N-Acetylneuraminosyl-(2->3)-Beta-D-Galactosyl-(1->4)-Beta-D-Glucosylceramide => Proton + Cytidine 5'-Monophosphate + Gd3  (Golgi apparatus)
   Genes: ST8SIA1
   Evidence: PMID 9199191

38. Beta-1, 4 N-Acetylgalactosaminyltransferase (GALGT3), EC 2.4.1.92
   Uridine-5'-Diphosphate-N-Acetyl-D-Galactosamine + Gd3 => Proton + Uridine Diphosphate + GalNac-Beta1->4(Neuac-Alpha2->8Neuac2->3)Gal-Beta1->4Glc-Beta1->1'Cer  (Golgi apparatus)
   Genes: B4GALNT1
   Evidence: PMID 1601877

39. Beta-1, 3-Galactosyltransferase 4 (B3GALT43g), EC 2.4.1.62
   Uridine-5'-Diphosphate-D-Galactose + GalNac-Beta1->4(Neuac-Alpha2->8Neuac2->3)Gal-Beta1->4Glc-Beta1->1'Cer => Proton + Uridine Diphosphate + Gd1B  (Golgi apparatus)
   Genes: B3GALT4

40. CMP-N-Acetylneuraminate-Beta-Galactosamide-Alpha-2, 3-Sialyltransferase, Golgi Apparatus (ST3GAL23g), EC 2.4.99.4
   Gd1B + Cytidine-5'-Monophosphate-N-Acetyl-Beta-Neuraminate => Proton + Cytidine 5'-Monophosphate + Gt1B  (Golgi apparatus)
   Genes: ST3GAL2
   Evidence: PMID 9266697

41. Sialytransferase 7 ( (Alpha-N-Acetylneuraminyl 2, 3-Betagalactosyl-1, 3)-N-Acetyl Galactosaminide Alpha-2, 6-Sialytransferase) F (ST6GALNAC62)
   Cytidine-5'-Monophosphate-N-Acetyl-Beta-Neuraminate + Gt1B => Proton + Cytidine 5'-Monophosphate + Gq1Balpha  (Golgi apparatus)
   Genes: ST6GALNAC6

42. Beta-Galactoside Alpha-2, 3-Sialyltransferase (ST8SIA52g), EC 2.4.99.8
   Cytidine-5'-Monophosphate-N-Acetyl-Beta-Neuraminate + Gt1B => Proton + Cytidine 5'-Monophosphate + Gq1B  (Golgi apparatus)
   Genes: ST8SIA5
   Evidence: PMID 9199191

43. Ganglioside O-Acetylation (GAO1g), EC 1.1.1.21
   Acetyl Coenzyme A + Gd3 => Coenzyme A + 9-O-Acetylated Gd3  (Golgi apparatus)
   Genes: SLC33A1
   Note: for humans - seq predicted SLC transporters have been found to have O-acetylation activity on gangliosides NJ

44. Beta-Galactoside Alpha-2, 3-Sialyltransferase (ST8SIA51g), EC 2.4.99.8
   Cytidine-5'-Monophosphate-N-Acetyl-Beta-Neuraminate + Gd3 => Proton + Cytidine 5'-Monophosphate + Gt3  (Golgi apparatus)
   Genes: ST8SIA5
   Evidence: PMID 9199191

45. Beta-1, 4 N-Acetylgalactosaminyltransferase (GALGT4), EC 2.4.1.92
   Uridine-5'-Diphosphate-N-Acetyl-D-Galactosamine + Gt3 => Proton + Uridine Diphosphate + Gt2  (Golgi apparatus)
   Genes: B4GALNT1
   Evidence: PMID 1601877

46. Beta-1, 3-Galactosyltransferase 4 (B3GALT44g), EC 2.4.1.62
   Uridine-5'-Diphosphate-D-Galactose + Gt2 => Proton + Uridine Diphosphate + Gt1C  (Golgi apparatus)
   Genes: B3GALT4

47. Alpha-N-Acetylgalactosaminide Alpha-2, 6-Sialyltransferase 2 (ST6GALNAC27), EC 2.4.99.7
   Gt1C + Cytidine-5'-Monophosphate-N-Acetyl-Beta-Neuraminate => Proton + Cytidine 5'-Monophosphate + Gq1C  (Golgi apparatus)
   Genes: ST6GALNAC2

48. Alpha-N-Acetylgalactosaminide Alpha-2, 6-Sialyltransferase 2 (ST6GALNAC28), EC 2.4.99.7
   Cytidine-5'-Monophosphate-N-Acetyl-Beta-Neuraminate + Gq1C => Proton + Cytidine 5'-Monophosphate + Gp1C  (Golgi apparatus)
   Genes: ST6GALNAC2

49. Beta-Galactoside Alpha-2, 3-Sialyltransferase (ST8SIA55g), EC 2.4.99.8
   Cytidine-5'-Monophosphate-N-Acetyl-Beta-Neuraminate + Gq1C => Proton + Cytidine 5'-Monophosphate + Gp1C Alpha  (Golgi apparatus)
   Genes: ST8SIA5
   Evidence: PMID 9199191

50. Ganglioside O-Acetylation (GAO2g)
   Acetyl Coenzyme A + Gt3 => Coenzyme A + 9-O-Acetylated Gt3  (Golgi apparatus)
   Genes: SLC33A1
   Note: for humans - seq predicted SLC transporters have been found to have O-acetylation activity on gangliosides NJ

51. Galactosylceramide Sulfotransferase (GAL3ST11), EC 2.8.2.11
   3'-Phosphoadenylyl Sulfate + D-Galactosyl-N-Acylsphingosine => Proton + Adenosine 3,5-Bismonophosphate + Sulfatide Galactocerebroside  (Golgi apparatus)
   Genes: GAL3ST1
   Evidence: PMID 9030544

52. Galactosylceramide Sulfotransferase (GAL3ST12), EC 2.8.2.11
   Digalactosylceramide + 3'-Phosphoadenylyl Sulfate => Proton + Digalactosylceramidesulfate + Adenosine 3,5-Bismonophosphate  (Golgi apparatus)
   Genes: GAL3ST1
   Evidence: PMID 9030544

53. Ganglioside O-Acetylation (GAO1), EC 2.4.1.41
   Acetyl Coenzyme A + Gd3 => Coenzyme A + 9-O-Acetylated Gd3  (cytosol)
   Genes: SLC33A1
   Note: for humans - seq predicted SLC transporters have been found to have O-acetylation activity on gangliosides NJ

54. Ganglioside O-Acetylation (GAO2)
   Acetyl Coenzyme A + Gt3 => Coenzyme A + 9-O-Acetylated Gt3  (cytosol)
   Genes: SLC33A1
   Note: for humans - seq predicted SLC transporters have been found to have O-acetylation activity on gangliosides NJ

55. Galactosidase, Alpha (GLAl), EC 3.2.1.22
   Water + Digalactosylceramide => D-Galactosyl-N-Acylsphingosine + D-Galactose  (lysosome)
   Genes: GLA
   Evidence: PMID 11775551, 11828341, 15003450, 2836863

56. N-Acetylgalactosaminidase, Beta- (NAGAlby), EC 3.2.2.5
   Proton + Beta-GalNac-Globoside + Uridine Diphosphate => Globoside + Uridine-5'-Diphosphate-N-Acetyl-D-Galactosamine  (lysosome)
   Note: Beta-galactosidase B - no evidence to support this actually happens yet; added by analogy with alpha-galactosidase B (NAGAIy) NJ

57. N-Acetylgalactosaminidase, Alpha- (NAGAly), EC 3.2.1.49
   Proton + Alpha-GalNac-Globoside + Uridine Diphosphate => Globoside + Uridine-5'-Diphosphate-N-Acetyl-D-Galactosamine  (lysosome)
   Genes: NAGA
   Evidence: PMID 2174888, 2551294
   Note: Alpha-galactosidase B NJ

58. Sphingoid Base-Phosphate Phosphatase (Sphinganine 1-Phosphatase), Endoplasmic Reticulum (SBPP1er), EC 3.1.6.4
   Water + (2S,3R)-2-Azaniumyl-3-Hydroxyoctadecyl Phosphate => Orthophosphate + Sphinganine  (endoplasmic reticulum)
   Genes: SGPP1
   Evidence: PMID 12815058

59. Sphingoid Base-Phosphate Phosphatase (Sphinganine 1-Phosphatase), Endoplasmic Reticulum (SBPP3er), EC 3.1.6.4
   Water + Sphingosine 1-Phosphate => Orthophosphate + Sphingosine  (endoplasmic reticulum)
   Genes: SGPP1
   Evidence: PMID 12815058

60. Serine C-Palmitoyltransferase (SERPT), EC 2.3.1.50
   Proton + L-Serine + Palmitoyl Coenzyme A (N-C16:0 Coenzyme A) => Carbon Dioxide + (2S)-1-Hydroxy-3-Oxooctadecan-2-Aminium + Coenzyme A  (cytosol)
   Genes: SPTLC1 and SPTLC2 and SPTLC3

61. 3-Dehydrosphinganine Reductase (3DSPHR), EC 1.1.1.102
   Proton + Nicotinamide Adenine Dinucleotide Phosphate - Reduced + (2S)-1-Hydroxy-3-Oxooctadecan-2-Aminium => Nicotinamide Adenine Dinucleotide Phosphate + Sphinganine  (cytosol)
   Genes: KDSR

62. Dihydrosphingosine N-Acyltransferase (DSAT), EC 4.1.1.33
   Sphinganine + R Total Coenzyme A => Proton + Coenzyme A + Dihydroceramide  (cytosol)
   Note: CoA transfer not explicitly in rxn (accounted for in Rtotal rxn -> ARTF) NJ

63. Dihydroceramide Desaturase (DHCRD1)
   Nicotinamide Adenine Dinucleotide Phosphate + Dihydroceramide => Proton + Nicotinamide Adenine Dinucleotide Phosphate - Reduced + N-Acylsphingosine  (cytosol)
   Genes: DEGS1 or DEGS1 or DEGS2
   Evidence: PMID 9188692

64. Ceramide Kinase (CERK), EC 2.7.1.138
   Adenosine Triphosphate + N-Acylsphingosine => Proton + Adenosine Diphosphate + Ceramide 1-Phosphate  (cytosol)
   Genes: CERK or CERK
   Evidence: PMID 11956206

65. Phosphatidate Phosphatase (HMR_0767), EC 3.1.3.4
   Water + Ceramide 1-Phosphate => Orthophosphate + N-Acylsphingosine  (cytosol)
   Genes: PLPP1 or LPIN2 or PLPPR2 or PLPPR4 or PLPPR3 or LPIN3 or LPIN1 or PLPP2 or PLPP5 or PLPP3 or PLPP4
   Evidence: PMID 8403799

66. Sphingomyelin Synthase (Homo Sapiens) (SMS), EC 3.2.1.18
   Phosphatidylcholine + N-Acylsphingosine => Diglyceride + Sphingomyelin  (cytosol)
   Genes: SGMS1
   Evidence: PMID 14685263

67. Sphingomyelin Deacylase (SPHMDAc)
   Water + Sphingomyelin => R Total + Sphingosylphosphorylcholine  (cytosol)
   Evidence: PMID 12069827
   Note: limited details on mechanism, localization, etc. See PMID: 12069827 NJ

68. Sphingomyelinase (SMPD4), EC 3.2.1.18
   Water + Sphingosylphosphorylcholine => Proton + Choline Phosphate + Sphingosine  (cytosol)
   Genes: SMPD2
   Evidence: PMID 12069827, 9972865
   Note: reaction details not determined - elucidated from PMID: 9972865, 12069827 NJ

69. S-Adenosyl-L-Methionine:Phosphodimethylethanolamine N-Methyltransferase (r0789), EC 2.1.1.103
   S-Adenosyl-L-Methionine + Phosphodimethylethanolamine <=> S-Adenosyl-L-Homocysteine + Choline Phosphate  (cytosol)
   Evidence: PMID 2403362

70. S-Adenosyl-L-Methionine:Methylethanolamine Phosphate N-Methyltransferase (r0788), EC 2.1.1.103
   S-Adenosyl-L-Methionine + N-Methylethanolaminium Phosphate <=> 2 Proton + S-Adenosyl-L-Homocysteine + Phosphodimethylethanolamine  (cytosol)
   Evidence: PMID 2403362

71. Sphingosine Kinase 2 (SPHK21c), EC 2.7.1.91
   Adenosine Triphosphate + Sphingosine => Proton + Adenosine Diphosphate + Sphingosine 1-Phosphate  (cytosol)
   Genes: SPHK2 or SPHK1
   Evidence: PMID 10751414

72. Sphinganine-1-Phosphate Palmitaldehyde-Lyase Sphingolipid Metabolism (r0786), EC 4.1.2.27
   Sphingosine 1-Phosphate => Ethanolamine Phosphate + Hexadecenal  (cytosol)
   Genes: SGPL1
   Evidence: PMID 11018465, 2061324, 5432798

73. Hexadecanal:NADP+ Delta2-Oxidoreductase (r1457), EC 1.3.1.27
   Proton + Nicotinamide Adenine Dinucleotide Phosphate - Reduced + Hexadecenal => Nicotinamide Adenine Dinucleotide Phosphate + Hexadecanal  (cytosol)

74. Phosphatidate Phosphatase (HMR_0775), EC 3.1.3.4
   Water + Sphingosine 1-Phosphate => Orthophosphate + Sphingosine  (cytosol)
   Genes: PLPP1 or LPIN2 or LPIN1 or LPIN3 or PLPP2 or PLPP3
   Evidence: PMID 9705349

75. Sphingomyelin Phosphodiesterase (HMR_0795), EC 3.1.4.12
   Water + Sphingomyelin => Proton + N-Acylsphingosine + Choline Phosphate  (cytosol)
   Genes: SMPD3 or SMPD2 or SMPD4 or SMPD1 or ENPP7
   Evidence: PMID 10823942, 12885774, 37279

76. Ceramide Diffusion (CRMte)
   N-Acylsphingosine [extracellular space] <=> N-Acylsphingosine [cytosol]

77. Sphingosine N-Acyltransferase (HMR_0758), EC 2.3.1.24
   Proton + Coenzyme A + N-Acylsphingosine => Sphingosine + Acyl Coenzyme A-Ld-Sm-Pool  (cytosol)
   Genes: CERS4 or CERS5 or CERS2 or CERS3 or CERS6 or CERS1
   Evidence: PMID 17713573, 1317856, 9655376

78. Sphingosine N-Acyltransferase (HMR_0750), EC 2.3.1.24
   Sphinganine + Acyl Coenzyme A-Ld-Sm-Pool => Proton + Coenzyme A + Dihydroceramide  (cytosol)
   Genes: CERS4 or CERS5 or CERS2 or CERS3 or CERS6 or CERS1
   Evidence: PMID 16793762, 16100120, 18165233, 1317856, 9655376

79. Dihydroceramide Desaturase (DHCRD2)
   Dihydroceramide + Flavin Adenine Dinucleotide Oxidized => N-Acylsphingosine + Flavin Adenine Dinucleotide Reduced  (cytosol)
   Genes: DEGS1 or DEGS1 or DEGS2
   Evidence: PMID 9188692

80. Ceramide Glucosyltransferase (HMR_0761), EC 2.4.1.80
   N-Acylsphingosine + Uridine-5'-Diphosphate-Glucose => Proton + Uridine Diphosphate + D-Glucosyl-N-Acylsphingosine  (cytosol)
   Genes: UGCG
   Evidence: PMID 10856719

81. Glucosylceramidase (GBA), EC 3.2.1.45
   Water + D-Glucosyl-N-Acylsphingosine => D-Glucose + N-Acylsphingosine  (cytosol)
   Genes: GBA1 or GBA1 or GBA1 or GBA1 or GBA1
   Evidence: PMID 15982918

82. RE2675 (RE2675C)
   Oxygen + Proton + Nicotinamide Adenine Dinucleotide - Reduced + Dihydroceramide => 2 Water + Nicotinamide Adenine Dinucleotide + N-Acylsphingosine  (cytosol)
   Evidence: PMID 10722759, 10880336, 11937514, 8449895

83. Sphingolipid C-4 Hydroxylase (Des2) (DES21)
   Oxygen + Proton + Nicotinamide Adenine Dinucleotide Phosphate - Reduced + Dihydroceramide => Water + Nicotinamide Adenine Dinucleotide Phosphate + Phytoceramide  (cytosol)
   Genes: DEGS2

84. HMR_0715, EC 1.14.-.-
   Oxygen + Proton + Nicotinamide Adenine Dinucleotide Phosphate - Reduced + Dihydroceramide => Water + Nicotinamide Adenine Dinucleotide Phosphate + Phytoceramide-Pool  (cytosol)
   Genes: DEGS2
   Evidence: PMID 15063729

85. Phytoceramide Amidohydrolase (HMR_0716), EC 3.5.1.23
   Water + Proton + Phytoceramide-Pool => Fatty-Acid-Ld-Sm-Pool + Phytosphingosine  (cytosol)
   Genes: ACER3 or ASAH1 or ACER1 or ACER2 or ASAH2
   Evidence: PMID 11356846

86. Ceramidase (HMR_0753), EC 3.5.1.23
   Water + Proton + Dihydroceramide <=> Sphinganine + Fatty-Acid-Ld-Sm-Pool  (cytosol)
   Genes: ACER3 or ASAH1 or ACER1 or ACER2 or ASAH2
   Evidence: PMID 12133002, 4475632, 5810070

87. Sphingolipid Long Chain Base Kinase (Sphinganine) (SLCBK1), EC 2.7.1.91
   Adenosine Triphosphate + Sphinganine => Proton + Adenosine Diphosphate + (2S,3R)-2-Azaniumyl-3-Hydroxyoctadecyl Phosphate  (cytosol)
   Genes: SPHK2 or SPHK1
   Evidence: PMID 10751414

88. 3-Sn-Phosphatidate Phosphohydrolase Sphingolipid Metabolism (r0787), EC 3.1.3.4
   Water + (2S,3R)-2-Azaniumyl-3-Hydroxyoctadecyl Phosphate => Orthophosphate + Sphinganine  (cytosol)
   Genes: PLPP1 or SGPP1 or PLPP2 or PLPP3 or SGPP2
   Evidence: PMID 7575445

89. HMR_8218
   Sphinganine + Acyl Coenzyme A-Ld-Tg2-Pool => Proton + Coenzyme A + Dihydroceramide  (cytosol)

90. Sphingosine-1-Phosphate Lyase 1 (Cytosol) (SGPL11c)
   (2S,3R)-2-Azaniumyl-3-Hydroxyoctadecyl Phosphate => Ethanolamine Phosphate + Hexadecanal  (cytosol)

91. Sphingosine-1-Phosphate Lyase 1 (SGPL11r), EC 4.1.2.27
   (2S,3R)-2-Azaniumyl-3-Hydroxyoctadecyl Phosphate => Ethanolamine Phosphate + Hexadecanal  (endoplasmic reticulum)
   Genes: SGPL1
   Evidence: PMID 11018465, 14570870

92. Sphingosine-1-Phosphate Lyase (SGPL12r), EC 4.1.2.27
   Water + Sphingosine 1-Phosphate => Proton + Ethanolamine Phosphate + Hexadecanoate (N-C16:0)  (endoplasmic reticulum)
   Genes: SGPL1
   Evidence: PMID 11018465, 14570870
   Note: SGPL1 gene as per GeneCards states that hexadecanal is produced - the only way to do this and to maintain charge balance would be to have H2 gas as substrate - remarkably implausible. Due to lack of information to indicate otherwise, added water to breakdown components into ethamp and palmitate NJ

93. Sphingomyelin Phosphodiesterase 3, Neutral Membrane (Neutral Sphingomyelinase Ii) (SMPD3l), EC 4.1.2.27
   Water + Sphingomyelin => Proton + N-Acylsphingosine + Choline Phosphate  (lysosome)
   Genes: SMPD3 or SMPD3 or SMPD1
   Evidence: PMID 10823942

94. Ceramide Glucosyltransferase (UGCG), EC 2.4.1.80
   N-Acylsphingosine + Uridine-5'-Diphosphate-Glucose => Proton + D-Glucosyl-N-Acylsphingosine + Uridine Diphosphate  (endoplasmic reticulum)
   Genes: UGCG
   Evidence: PMID 8643456

95. HMR 0765 (HMR_0765), EC 2.4.1.-
   D-Glucosyl-N-Acylsphingosine + Uridine-5'-Diphosphate-D-Galactose => Proton + Uridine Diphosphate + Galactosyl Glucosyl Ceramide  (endoplasmic reticulum)
   Genes: GLT8D1 or B4GALT7 or PIGV or PIGB or POMGNT1 or B4GALT1 or UGGT2 or GALNTL5 or GALNT7 or B4GALT2 or A4GNT or B4GALT6 or PIGZ or GLT8D2 or B4GALT4 or GCNT7 or STT3A or UGGT1 or B4GALNT3 or PIGM or OGT or GBGT1 or B3GNT7 or B4GALT5 or B4GALT3 or B3GALT2 or B3GALNT2 or POGLUT1 or STT3B or B4GALNT2 or MGAT5B or B3GNT2 or B3GALT1 or FUT9 or POFUT3 or QTGAL or B3GNT4 or B3GNT5 or B3GNT8 or B3GNT3 or FUT7 or B4GALNT4 or B3GALT5 or B3GLCT or ALG1L1P or FUT4 or POFUT4 or B3GNT6 or GLT6D1 or MGAT4D or GCNT2P1 or B3GNT9 or ALG1L2
   Evidence: PMID 10856719

96. Alkaline Ceramidase 1 (Acer1) Or Alkaline Ceramidase 3 (Acer3) (ACER11r)
   Water + N-Acylsphingosine => Sphingosine + R Total  (endoplasmic reticulum)
   Genes: ACER1 or ACER3

97. Alkaline Ceramidase 2 (Acer2) Or Alkaline Ceramidase 3 (Acer3) (ACER22g)
   Water + Dihydroceramide => R Total + Sphinganine  (Golgi apparatus)
   Genes: ACER2 or ACER3

98. Alkaline Ceramidase 3 (Acer3) Or Alkaline Ceramidase 2 (Acer2) (ACER23g)
   Water + Phytoceramide => R Total + Phytosphingosine  (Golgi apparatus)
   Genes: ACER3 or ACER2

99. Alkaline Ceramidase 3 (Acer3) (ACER31r)
   Water + Phytoceramide => R Total + Phytosphingosine  (endoplasmic reticulum)
   Genes: ACER3

100. Beta-Galactosidase, Lysosomal (BGAL1l)
   Water + Ganglioside Gm1 => D-Galactose + N-Acetyl-Beta-D-Galactosaminyl-(1->4)-[Alpha-N-Acetylneuraminosyl-(2->3)]-Beta-D-Galactosyl-Beta-D-Glucosyl-(1<->1)-Ceramide Anion  (lysosome)
   Genes: (CTSA) and (GLB1) and (GALNS) and (NEU1) and (PSAP) or (CTSA) and (GLB1) and (GALNS) and (NEU1) and (GM2A) or (CTSA) and (GLB1) and (PSAP) or (CTSA) and (GLB1) and (GM2A)

101. Hexosaminidase A, Lysosomal (HEXA1l)
   Water + N-Acetyl-Beta-D-Galactosaminyl-(1->4)-[Alpha-N-Acetylneuraminosyl-(2->3)]-Beta-D-Galactosyl-Beta-D-Glucosyl-(1<->1)-Ceramide Anion => N-Acetyl-D-Galactosamine + Alpha-N-Acetylneuraminosyl-(2->3)-Beta-D-Galactosyl-(1->4)-Beta-D-Glucosylceramide  (lysosome)
   Genes: HEXA and HEXB and GM2A

102. Sialidase, Lysosomal (Neu1) (NEU11l)
   Water + Alpha-N-Acetylneuraminosyl-(2->3)-Beta-D-Galactosyl-(1->4)-Beta-D-Glucosylceramide => N-Acetylneuraminate + Galactosyl Glucosyl Ceramide  (lysosome)
   Genes: GLB1 and NEU1 and CTSA and GALNS

103. Beta-Galactosidase (GLB1), EC 3.2.1.23
   Water + Galactosyl Glucosyl Ceramide => D-Galactose + D-Glucosyl-N-Acylsphingosine  (lysosome)
   Genes: (CTSA and GLB1 and GALNS and NEU1) or (CTSA and GLB1)
   Evidence: PMID 11550799, 1755850, 1794986, 1953646, 2111707, 3143362, 39554, 7213753, 7575473, 8985184, 9020182, 9054950

104. Glucosylceramidase (GBAl), EC 3.2.1.45
   Water + D-Glucosyl-N-Acylsphingosine => N-Acylsphingosine + D-Glucose  (lysosome)
   Genes: GBA1 or GBA1 or GBA1 or GBA1 or GBA1
   Evidence: PMID 11933202, 12667141

105. Beta-Galactosidase, Lysosomal (BGAL2l)
   Water + Gibberellin A1 => D-Galactose + Gibberellin A2  (lysosome)
   Genes: (CTSA) and (GLB1) and (GALNS) and (NEU1) and (PSAP) or (CTSA) and (GLB1) and (GALNS) and (NEU1) and (GM2A) or (CTSA) and (GLB1) and (PSAP) or (CTSA) and (GLB1) and (GM2A)

106. Hexosaminidase A;Lysosomal Or Hexosaminidase B;Lysosomal (HEXAHBl)
   Water + Gibberellin A2 => N-Acetyl-D-Galactosamine + Galactosyl Glucosyl Ceramide  (lysosome)
   Genes: (HEXA and HEXB and GM2A) or (HEXB and GM2A)

107. Beta-Galactosidase, Lysosomal (BGAL3l)
   Water + Gd1B => D-Galactose + GalNac-Beta1->4(Neuac-Alpha2->8Neuac2->3)Gal-Beta1->4Glc-Beta1->1'Cer  (lysosome)
   Genes: GLB1

108. Hexosaminidase A, Lysosomal (HEXA2l)
   Water + GalNac-Beta1->4(Neuac-Alpha2->8Neuac2->3)Gal-Beta1->4Glc-Beta1->1'Cer => N-Acetyl-D-Galactosamine + Gd3  (lysosome)
   Genes: HEXA and HEXB

109. Beta-Galactosidase Lysosomal (BGAL4l)
   Water + Gm1Alpha => D-Galactose + Gm2Alpha  (lysosome)
   Genes: GLB1

110. Alpha-Galactosidase, Lysosomal (GLA2l)
   Water + Trihexosyl Ceramide => D-Galactose + Galactosyl Glucosyl Ceramide  (lysosome)
   Genes: GLA and PSAP

111. Sialidase, Cytosol (Neu2) (NEU21)
   Water + N-Acetylneuraminosyl-D-Galactosyl-N-Acetyl-D-Galactosaminyl-(N-Acetylneuraminosyl)-D-Galactosyl-D-Glucosylceramide Dianion => N-Acetylneuraminate + Ganglioside Gm1  (cytosol)
   Genes: NEU2

112. Sialidase, Cytosol (Neu2) (NEU24)
   Water + Ganglioside Gm1 => N-Acetylneuraminate + Gibberellin A1  (cytosol)
   Genes: NEU2

113. Sialidase, Cytosol (Neu2) (NEU23)
   Water + Gt1B => N-Acetylneuraminate + Gd1B  (cytosol)
   Genes: NEU2

114. Sialidase, Cytosol (Neu2) (NEU22)
   Water + Gd1B => N-Acetylneuraminate + Ganglioside Gm1  (cytosol)
   Genes: NEU2

115. Sialidase, Cytosol (Neu2) (NEU25)
   Water + N-Acetyl-Beta-D-Galactosaminyl-(1->4)-[Alpha-N-Acetylneuraminosyl-(2->3)]-Beta-D-Galactosyl-Beta-D-Glucosyl-(1<->1)-Ceramide Anion => N-Acetylneuraminate + Gibberellin A2  (cytosol)
   Genes: NEU2

116. Sialidase, Plasma Membrane (Neu3) (NEU310e)
   Water + Gd1C => N-Acetylneuraminate + Gm1B  (extracellular space)

117. Sialidase, Plasma Membrane (Neu3) (NEU39e)
   Water + Gm1B => N-Acetylneuraminate + Gibberellin A1  (extracellular space)
   Genes: NEU3

118. Sialidase, Plasma Membrane (Neu3) (NEU32e)
   Water + N-Acetylneuraminosyl-D-Galactosyl-N-Acetyl-D-Galactosaminyl-(N-Acetylneuraminosyl)-D-Galactosyl-D-Glucosylceramide Dianion => N-Acetylneuraminate + Ganglioside Gm1  (extracellular space)
   Genes: NEU3

119. Sialidase, Plasma Membrane (Neu3) (NEU36e)
   Water + Gq1B => N-Acetylneuraminate + Gt1B  (extracellular space)
   Genes: NEU3

120. Sialidase, Plasma Membrane (Neu3) (NEU34e)
   Water + Gt1B => N-Acetylneuraminate + Gd1B  (extracellular space)
   Genes: NEU3

121. Sialidase, Plasma Membrane (Neu3) (NEU33e)
   Water + Gd1B => N-Acetylneuraminate + Ganglioside Gm1  (extracellular space)
   Genes: NEU3

122. Sialidase, Plasma Membrane (Neu3) (NEU37e)
   Water + GalNac-Beta1->4(Neuac-Alpha2->8Neuac2->3)Gal-Beta1->4Glc-Beta1->1'Cer => N-Acetylneuraminate + N-Acetyl-Beta-D-Galactosaminyl-(1->4)-[Alpha-N-Acetylneuraminosyl-(2->3)]-Beta-D-Galactosyl-Beta-D-Glucosyl-(1<->1)-Ceramide Anion  (extracellular space)
   Genes: NEU3

123. Hexosaminidase A, Plasma Membrane (HEXA3e)
   Water + N-Acetyl-Beta-D-Galactosaminyl-(1->4)-[Alpha-N-Acetylneuraminosyl-(2->3)]-Beta-D-Galactosyl-Beta-D-Glucosyl-(1<->1)-Ceramide Anion => N-Acetyl-D-Galactosamine + Alpha-N-Acetylneuraminosyl-(2->3)-Beta-D-Galactosyl-(1->4)-Beta-D-Glucosylceramide  (extracellular space)
   Genes: HEXA and HEXB and GM2A

124. Sialidase, Plasma Membrane (Neu3) (NEU31e)
   Water + Alpha-N-Acetylneuraminosyl-(2->3)-Beta-D-Galactosyl-(1->4)-Beta-D-Glucosylceramide => N-Acetylneuraminate + Galactosyl Glucosyl Ceramide  (extracellular space)
   Genes: NEU3

125. Beta-Galactosidase, Plasma Membrane (BGAL1e)
   Water + Galactosyl Glucosyl Ceramide => D-Galactose + D-Glucosyl-N-Acylsphingosine  (extracellular space)
   Genes: GLB1

126. Beta-Glucosidase, Plasma Membrane (Gba2) (GBA2e)
   Water + D-Glucosyl-N-Acylsphingosine => D-Glucose + N-Acylsphingosine  (extracellular space)
   Genes: GBA2

127. Sphingomyelin Synthase 2 (SMS21e)
   Phosphatidylcholine + N-Acylsphingosine => Diglyceride + Sphingomyelin  (extracellular space)
   Genes: SGMS2

128. Alpha-N-Acetylneuraminate Alpha-2, 8-Sialyltransferase (ST8SIA13e)
   Alpha-N-Acetylneuraminosyl-(2->3)-Beta-D-Galactosyl-(1->4)-Beta-D-Glucosylceramide + Cytidine-5'-Monophosphate-N-Acetyl-Beta-Neuraminate => Proton + Cytidine 5'-Monophosphate + Gd3  (extracellular space)
   Genes: ST8SIA4

129. Sialidase, Plasma Membrane (Neu3) (NEU35e)
   Water + Gd3 => N-Acetylneuraminate + Alpha-N-Acetylneuraminosyl-(2->3)-Beta-D-Galactosyl-(1->4)-Beta-D-Glucosylceramide  (extracellular space)
   Genes: NEU3

130. Sialidase, Nucleus (Neu3 Or Neu1) (NEU38n)
   Water + N-Acetylneuraminosyl-D-Galactosyl-N-Acetyl-D-Galactosaminyl-(N-Acetylneuraminosyl)-D-Galactosyl-D-Glucosylceramide Dianion => N-Acetylneuraminate + Ganglioside Gm1  (nucleus)
   Genes: NEU3 or NEU1

131. Sphingosine Kinase 1 (SPHK11)
   Adenosine Triphosphate + Phytosphingosine => Proton + Adenosine Diphosphate + Phytosphingosine-1-Phosphate  (cytosol)
   Genes: SPHK1

132. Sphingosine-1-Phosphate Lyase 1 (Phytosphingosine-1-Phosphate, Cytosol) (PHSGPL11c)
   Phytosphingosine-1-Phosphate => Ethanolamine Phosphate + 2-Hydroxyhexadecanal  (cytosol)

133. Sphingosine Kinase 2 (SPHK21n)
   Adenosine Triphosphate + Sphingosine => Proton + Adenosine Diphosphate + Sphingosine 1-Phosphate  (nucleus)
   Genes: SPHK2

134. Sphingosine Kinase 2 (SPHK22n)
   Adenosine Triphosphate + Sphinganine => Proton + Adenosine Diphosphate + (2S,3R)-2-Azaniumyl-3-Hydroxyoctadecyl Phosphate  (nucleus)
   Genes: SPHK2

135. Ceramide Cholinephosphotransferase (HMR_0763), EC 2.7.8.3
   N-Acylsphingosine + Cytidine-5'-Diphosphatecholine <=> Proton + Cytidine 5'-Monophosphate + Sphingomyelin  (endoplasmic reticulum)
   Evidence: PMID 10856719, 13610834

136. Phosphatidate Phosphatase (HMR_0783), EC 3.1.3.4
   Water + Sphingosine 1-Phosphate => Orthophosphate + Sphingosine  (extracellular space)
   Genes: PLPP1
   Evidence: PMID 9705349

137. Sphingomyelin Phosphodiesterase 3, Neutral Membrane (Neutral Sphingomyelinase Ii) (SMPD3g), EC 4.1.2.27
   Water + Sphingomyelin => Proton + N-Acylsphingosine + Choline Phosphate  (Golgi apparatus)
   Genes: SMPD3 or SMPD3 or ENPP7 or SMPD4

138. Sphingomyelin Synthase 1 Or Sphingomyelin Synthase 2 (SMS1S2)
   N-Acylsphingosine + Phosphatidylcholine => Sphingomyelin + Diglyceride  (Golgi apparatus)
   Genes: SGMS2 or SGMS1

139. Ceramidase (HMR_0733), EC 3.5.1.23
   Proton + N-Acylsphingosine + Coenzyme A => Sphingosine + Acyl Coenzyme A-Ld-Sm-Pool  (Golgi apparatus)
   Genes: ASAH1 or ACER1 or ACER2 or ASAH2
   Evidence: PMID 16940153

140. Sphingomyelin Synthase (SMSn)
   N-Acylsphingosine + Phosphatidylcholine => Diglyceride + Sphingomyelin  (nucleus)

141. Neutral Sphingomyelinase (SPMD3n)
   Water + Sphingomyelin => Proton + N-Acylsphingosine + Choline Phosphate  (nucleus)
   Genes: SMPD3